Possible metabolic pathway of degradation of DES by strain JF
Isolation and Characterization of a Novel Diethylstilbestrol-Degrading Bacillus subtilis JF and Biochemical Degradation Metabolite Analysis. Weiqin Deng, et al. Front Microbiol. 2019;10:2538. PMC6856012, F10

Candidate Homo sapiens genes, from OCR of the figure and alias matching: DES
